IL2 family to Jak-STAT signaling pathway
KEGG network element N01554, Homo sapiens
Type: Reference

## Definition
(IL2,IL4,IL7,IL9,IL15,IL21,TSLP) -> ((IL2RG+IL2RB+(IL2RA,IL15RA),(IL2RG+(IL4R,IL7R,IL9R,IL21R),(IL7R+CRLF2)) -> (JAK1+JAK3) -> (STAT1,STAT3,STAT5,STAT6)

## Steps
1) (IL2,IL4,IL7,IL9,IL15,IL21,TSLP) activates ((IL2RG+IL2RB+(IL2RA,IL15RA),(IL2RG+(IL4R,IL7R,IL9R,IL21R),(IL7R+CRLF2)) ((IL2RG+IL2RB+(IL2RA, IL15RA), (IL2RG+(IL4R, IL7R, IL9R, IL21R), (IL7R+CRLF2)).
2) ((IL2RG+IL2RB+(IL2RA,IL15RA),(IL2RG+(IL4R,IL7R,IL9R,IL21R),(IL7R+CRLF2)) activates (JAK1+JAK3).
3) (JAK1+JAK3) activates (STAT1,STAT3,STAT5,STAT6) ((STAT1, STAT3, (STAT5A, STAT5B), STAT6)).

## Genes
* IL2; interleukin 2 (GeneID 3558)
* IL4; interleukin 4 (GeneID 3565)
* IL7; interleukin 7 (GeneID 3574)
* IL9; interleukin 9 (GeneID 3578)
* IL15; interleukin 15 (GeneID 3600)
* IL21; interleukin 21 (GeneID 59067)
* TSLP; thymic stromal lymphopoietin (GeneID 85480)
* IL2RG; interleukin 2 receptor subunit gamma (GeneID 3561)
* IL2RB; interleukin 2 receptor subunit beta (GeneID 3560)
* IL2RA; interleukin 2 receptor subunit alpha (GeneID 3559)
* IL15RA; interleukin 15 receptor subunit alpha (GeneID 3601)
* IL4R; interleukin 4 receptor (GeneID 3566)
* IL7R; interleukin 7 receptor (GeneID 3575)
* IL9R; interleukin 9 receptor (GeneID 3581)
* IL21R; interleukin 21 receptor (GeneID 50615)
* CRLF2; cytokine receptor like factor 2 (GeneID 64109)
* JAK1; Janus kinase 1 (GeneID 3716)
* JAK3; Janus kinase 3 (GeneID 3718)
* STAT1; signal transducer and activator of transcription 1 (GeneID 6772)
* STAT3; signal transducer and activator of transcription 3 (GeneID 6774)
* STAT5A; signal transducer and activator of transcription 5A (GeneID 6776)
* STAT5B; signal transducer and activator of transcription 5B (GeneID 6777)
* STAT6; signal transducer and activator of transcription 6 (GeneID 6778)

## Network maps
* JAK-STAT signaling (nt06518)

## Pathways
* JAK-STAT signaling pathway (hsa04630)

## References
* Morris R et al. The molecular details of cytokine signaling via the JAK/STAT pathway. Protein Sci 27:1984-2009 (2018) doi:10.1002/pro.3519
* Salas A et al. JAK-STAT pathway targeting for the treatment of inflammatory bowel disease. Nat Rev Gastroenterol Hepatol 17:323-337 (2020) doi:10.1038/s41575-020-0273-0
* Tzeng HT et al. Targeting the JAK-STAT pathway in autoimmune diseases and cancers: A focus on molecular mechanisms and therapeutic potential. Biochem Pharmacol 193:114760 (2021) doi:10.1016/j.bcp.2021.114760
